# RNF185 protein (gene RNF185, UniProt A4IFC2, BMDBP02412)

Organism: Bos taurus
Type: enzyme
General function: Transcription

## Associated metabolites
Zinc